Target: SIAH2
Organism: Homo sapiens
Identifier: O43255
Protein name: E3 ubiquitin-protein ligase SIAH2

Regulation collected from pathway and interaction resources:
HIPK2 (Homeodomain-interacting protein kinase 2) acts on SIAH2 [PhosphoSite, Sparser, iPTMnet; PMID 19043406, 23000554, 23044042, 26751770, 33842469]
DYRK2 (Dual specificity tyrosine-phosphorylation-regulated kinase 2) activates SIAH2 [PhosphoSite, REACH, SIGNOR, iPTMnet; PMID 22878263, 33376136]
HIPK3 (Homeodomain-interacting protein kinase 3) acts on SIAH2 [HPRD, PhosphoPoint, SPIKE; PMID 15231748, 16713569]
BIRC6+RPS27A complex activates SIAH2 [SIGNOR; PMID 34199813]
BIRC6+UBA52 complex activates SIAH2 [SIGNOR; PMID 34199813]
BIRC6+UBB complex activates SIAH2 [SIGNOR; PMID 34199813]
BIRC6+UBC complex activates SIAH2 [SIGNOR; PMID 34199813]
CDC42BPB (Serine/threonine-protein kinase MRCK beta) acts on SIAH2 [PhosphoSite, REACH; PMID 33536006]
CHEK2 (Serine/threonine-protein kinase Chk2) acts on SIAH2 [PhosphoSite, REACH, RLIMS-P, iPTMnet; PMID 26751770]
MAPK14 (Mitogen-activated protein kinase 14) activates SIAH2 [SIGNOR, iPTMnet; PMID 17003045]
RPS27A+UBE2A complex activates SIAH2 [SIGNOR; PMID 34199813]
RPS27A+UBE2B complex activates SIAH2 [SIGNOR; PMID 34199813]
RPS27A+UBE2C complex activates SIAH2 [SIGNOR; PMID 34199813]
RPS27A+UBE2D1 complex activates SIAH2 [SIGNOR; PMID 34199813]
RPS27A+UBE2D2 complex activates SIAH2 [SIGNOR; PMID 34199813]
RPS27A+UBE2D3 complex activates SIAH2 [SIGNOR; PMID 34199813]
RPS27A+UBE2D4 complex activates SIAH2 [SIGNOR; PMID 34199813]
RPS27A+UBE2E1 complex activates SIAH2 [SIGNOR; PMID 34199813]
RPS27A+UBE2E2 complex activates SIAH2 [SIGNOR; PMID 34199813]
RPS27A+UBE2E3 complex activates SIAH2 [SIGNOR; PMID 34199813]
RPS27A+UBE2G1 complex activates SIAH2 [SIGNOR; PMID 34199813]
RPS27A+UBE2G2 complex activates SIAH2 [SIGNOR; PMID 34199813]
RPS27A+UBE2H complex activates SIAH2 [SIGNOR; PMID 34199813]
RPS27A+UBE2I complex activates SIAH2 [SIGNOR; PMID 34199813]
RPS27A+UBE2J1 complex activates SIAH2 [SIGNOR; PMID 34199813]
RPS27A+UBE2J2 complex activates SIAH2 [SIGNOR; PMID 34199813]
RPS27A+UBE2K complex activates SIAH2 [SIGNOR; PMID 34199813]
RPS27A+UBE2L3 complex activates SIAH2 [SIGNOR; PMID 34199813]
RPS27A+UBE2L5 complex activates SIAH2 [SIGNOR; PMID 34199813]
RPS27A+UBE2L6 complex activates SIAH2 [SIGNOR; PMID 34199813]
RPS27A+UBE2M complex activates SIAH2 [SIGNOR; PMID 34199813]
RPS27A+UBE2N complex activates SIAH2 [SIGNOR; PMID 34199813]
RPS27A+UBE2NL complex activates SIAH2 [SIGNOR; PMID 34199813]
RPS27A+UBE2Q1 complex activates SIAH2 [SIGNOR; PMID 34199813]
RPS27A+UBE2Q2 complex activates SIAH2 [SIGNOR; PMID 34199813]
RPS27A+UBE2R2 complex activates SIAH2 [SIGNOR; PMID 34199813]
RPS27A+UBE2S complex activates SIAH2 [SIGNOR; PMID 34199813]
RPS27A+UBE2T complex activates SIAH2 [SIGNOR; PMID 34199813]
RPS27A+UBE2U complex activates SIAH2 [SIGNOR; PMID 34199813]
RPS27A+UBE2V1 complex activates SIAH2 [SIGNOR; PMID 34199813]
RPS27A+UBE2V2 complex activates SIAH2 [SIGNOR; PMID 34199813]
RPS27A+UBE2W complex activates SIAH2 [SIGNOR; PMID 34199813]
RPS27A+UBE2Z complex activates SIAH2 [SIGNOR; PMID 34199813]
SRC (Proto-oncogene tyrosine-protein kinase Src) activates SIAH2 [SIGNOR; PMID 23700162]
UBA52+UBE2A complex activates SIAH2 [SIGNOR; PMID 34199813]
UBA52+UBE2B complex activates SIAH2 [SIGNOR; PMID 34199813]
UBA52+UBE2C complex activates SIAH2 [SIGNOR; PMID 34199813]
UBA52+UBE2D1 complex activates SIAH2 [SIGNOR; PMID 34199813]
UBA52+UBE2D2 complex activates SIAH2 [SIGNOR; PMID 34199813]
UBA52+UBE2D3 complex activates SIAH2 [SIGNOR; PMID 34199813]
UBA52+UBE2D4 complex activates SIAH2 [SIGNOR; PMID 34199813]
UBA52+UBE2E1 complex activates SIAH2 [SIGNOR; PMID 34199813]
UBA52+UBE2E2 complex activates SIAH2 [SIGNOR; PMID 34199813]
UBA52+UBE2E3 complex activates SIAH2 [SIGNOR; PMID 34199813]
UBA52+UBE2G1 complex activates SIAH2 [SIGNOR; PMID 34199813]
UBA52+UBE2G2 complex activates SIAH2 [SIGNOR; PMID 34199813]
UBA52+UBE2H complex activates SIAH2 [SIGNOR; PMID 34199813]
UBA52+UBE2I complex activates SIAH2 [SIGNOR; PMID 34199813]
UBA52+UBE2J1 complex activates SIAH2 [SIGNOR; PMID 34199813]
UBA52+UBE2J2 complex activates SIAH2 [SIGNOR; PMID 34199813]
UBA52+UBE2K complex activates SIAH2 [SIGNOR; PMID 34199813]
UBA52+UBE2L3 complex activates SIAH2 [SIGNOR; PMID 34199813]
UBA52+UBE2L5 complex activates SIAH2 [SIGNOR; PMID 34199813]
UBA52+UBE2L6 complex activates SIAH2 [SIGNOR; PMID 34199813]
UBA52+UBE2M complex activates SIAH2 [SIGNOR; PMID 34199813]
UBA52+UBE2N complex activates SIAH2 [SIGNOR; PMID 34199813]
UBA52+UBE2NL complex activates SIAH2 [SIGNOR; PMID 34199813]
UBA52+UBE2Q1 complex activates SIAH2 [SIGNOR; PMID 34199813]
UBA52+UBE2Q2 complex activates SIAH2 [SIGNOR; PMID 34199813]
UBA52+UBE2R2 complex activates SIAH2 [SIGNOR; PMID 34199813]
UBA52+UBE2S complex activates SIAH2 [SIGNOR; PMID 34199813]
UBA52+UBE2T complex activates SIAH2 [SIGNOR; PMID 34199813]
UBA52+UBE2U complex activates SIAH2 [SIGNOR; PMID 34199813]
UBA52+UBE2V1 complex activates SIAH2 [SIGNOR; PMID 34199813]
UBA52+UBE2V2 complex activates SIAH2 [SIGNOR; PMID 34199813]
UBA52+UBE2W complex activates SIAH2 [SIGNOR; PMID 34199813]
UBA52+UBE2Z complex activates SIAH2 [SIGNOR; PMID 34199813]
UBB+UBE2A complex activates SIAH2 [SIGNOR; PMID 34199813]
UBB+UBE2B complex activates SIAH2 [SIGNOR; PMID 34199813]
UBB+UBE2C complex activates SIAH2 [SIGNOR; PMID 34199813]
UBB+UBE2D1 complex activates SIAH2 [SIGNOR; PMID 34199813]
UBB+UBE2D2 complex activates SIAH2 [SIGNOR; PMID 34199813]
UBB+UBE2D3 complex activates SIAH2 [SIGNOR; PMID 34199813]
UBB+UBE2D4 complex activates SIAH2 [SIGNOR; PMID 34199813]
UBB+UBE2E1 complex activates SIAH2 [SIGNOR; PMID 34199813]
UBB+UBE2E2 complex activates SIAH2 [SIGNOR; PMID 34199813]
UBB+UBE2E3 complex activates SIAH2 [SIGNOR; PMID 34199813]
UBB+UBE2G1 complex activates SIAH2 [SIGNOR; PMID 34199813]
UBB+UBE2G2 complex activates SIAH2 [SIGNOR; PMID 34199813]
UBB+UBE2H complex activates SIAH2 [SIGNOR; PMID 34199813]
UBB+UBE2I complex activates SIAH2 [SIGNOR; PMID 34199813]
UBB+UBE2J1 complex activates SIAH2 [SIGNOR; PMID 34199813]
UBB+UBE2J2 complex activates SIAH2 [SIGNOR; PMID 34199813]
UBB+UBE2K complex activates SIAH2 [SIGNOR; PMID 34199813]
UBB+UBE2L3 complex activates SIAH2 [SIGNOR; PMID 34199813]
UBB+UBE2L5 complex activates SIAH2 [SIGNOR; PMID 34199813]
UBB+UBE2L6 complex activates SIAH2 [SIGNOR; PMID 34199813]
UBB+UBE2M complex activates SIAH2 [SIGNOR; PMID 34199813]
UBB+UBE2N complex activates SIAH2 [SIGNOR; PMID 34199813]
UBB+UBE2NL complex activates SIAH2 [SIGNOR; PMID 34199813]
UBB+UBE2Q1 complex activates SIAH2 [SIGNOR; PMID 34199813]
UBB+UBE2Q2 complex activates SIAH2 [SIGNOR; PMID 34199813]
UBB+UBE2R2 complex activates SIAH2 [SIGNOR; PMID 34199813]
UBB+UBE2S complex activates SIAH2 [SIGNOR; PMID 34199813]
UBB+UBE2T complex activates SIAH2 [SIGNOR; PMID 34199813]
UBB+UBE2U complex activates SIAH2 [SIGNOR; PMID 34199813]
UBB+UBE2V1 complex activates SIAH2 [SIGNOR; PMID 34199813]
UBB+UBE2V2 complex activates SIAH2 [SIGNOR; PMID 34199813]
UBB+UBE2W complex activates SIAH2 [SIGNOR; PMID 34199813]
UBB+UBE2Z complex activates SIAH2 [SIGNOR; PMID 34199813]
UBC+UBE2A complex activates SIAH2 [SIGNOR; PMID 34199813]
UBC+UBE2B complex activates SIAH2 [SIGNOR; PMID 34199813]
UBC+UBE2C complex activates SIAH2 [SIGNOR; PMID 34199813]
UBC+UBE2D1 complex activates SIAH2 [SIGNOR; PMID 34199813]
UBC+UBE2D2 complex activates SIAH2 [SIGNOR; PMID 34199813]
UBC+UBE2D3 complex activates SIAH2 [SIGNOR; PMID 34199813]
UBC+UBE2D4 complex activates SIAH2 [SIGNOR; PMID 34199813]
UBC+UBE2E1 complex activates SIAH2 [SIGNOR; PMID 34199813]
UBC+UBE2E2 complex activates SIAH2 [SIGNOR; PMID 34199813]
UBC+UBE2E3 complex activates SIAH2 [SIGNOR; PMID 34199813]
UBC+UBE2G1 complex activates SIAH2 [SIGNOR; PMID 34199813]
UBC+UBE2G2 complex activates SIAH2 [SIGNOR; PMID 34199813]
UBC+UBE2H complex activates SIAH2 [SIGNOR; PMID 34199813]
UBC+UBE2I complex activates SIAH2 [SIGNOR; PMID 34199813]
UBC+UBE2J1 complex activates SIAH2 [SIGNOR; PMID 34199813]
UBC+UBE2J2 complex activates SIAH2 [SIGNOR; PMID 34199813]
UBC+UBE2K complex activates SIAH2 [SIGNOR; PMID 34199813]
UBC+UBE2L3 complex activates SIAH2 [SIGNOR; PMID 34199813]
UBC+UBE2L5 complex activates SIAH2 [SIGNOR; PMID 34199813]
UBC+UBE2L6 complex activates SIAH2 [SIGNOR; PMID 34199813]
UBC+UBE2M complex activates SIAH2 [SIGNOR; PMID 34199813]
UBC+UBE2N complex activates SIAH2 [SIGNOR; PMID 34199813]
UBC+UBE2NL complex activates SIAH2 [SIGNOR; PMID 34199813]
UBC+UBE2Q1 complex activates SIAH2 [SIGNOR; PMID 34199813]
UBC+UBE2Q2 complex activates SIAH2 [SIGNOR; PMID 34199813]
UBC+UBE2R2 complex activates SIAH2 [SIGNOR; PMID 34199813]
UBC+UBE2S complex activates SIAH2 [SIGNOR; PMID 34199813]
UBC+UBE2T complex activates SIAH2 [SIGNOR; PMID 34199813]
UBC+UBE2U complex activates SIAH2 [SIGNOR; PMID 34199813]
UBC+UBE2V1 complex activates SIAH2 [SIGNOR; PMID 34199813]
UBC+UBE2V2 complex activates SIAH2 [SIGNOR; PMID 34199813]
UBC+UBE2W complex activates SIAH2 [SIGNOR; PMID 34199813]
UBC+UBE2Z complex activates SIAH2 [SIGNOR; PMID 34199813]
AR (Androgen receptor) regulates transcription of SIAH2 [HTRIdb; PMID 20610535]
E2F4 (Transcription factor E2F4) regulates transcription of SIAH2 [HTRIdb; PMID 17531812]
EPAS1 (Endothelial PAS domain-containing protein 1) regulates transcription of SIAH2 [PAZAR; PMID 20061373]
FOXP3 (Forkhead box protein P3) regulates transcription of SIAH2 [HTRIdb; PMID 20554955]
hsa-miR-191 targets the mRNA of SIAH2 [miRTarBase; PMID 23505378]
Phosphorylation at Ser6 by CDC42BPB [PhosphoSite, REACH; PMID 33536006]
Phosphorylation at Ser16 by DYRK2 [PhosphoSite, REACH, SIGNOR; PMID 22878263, 33376136]
Phosphorylation at Thr26 by DYRK2 [PhosphoSite, SIGNOR; PMID 22878263]; CHEK2 [PhosphoSite, REACH, RLIMS-P; PMID 26751770]; HIPK2 [PhosphoSite, Sparser; PMID 33842469]
Phosphorylation at Ser28 by DYRK2 [PhosphoSite, SIGNOR; PMID 22878263]; HIPK2 [PhosphoSite, Sparser; PMID 33842469]; CHEK2 [PhosphoSite]
Phosphorylation at Ser68 by DYRK2 [PhosphoSite, SIGNOR; PMID 22878263]; HIPK2 [PhosphoSite, Sparser; PMID 33842469]; CHEK2 [PhosphoSite]
Phosphorylation at Thr119 by DYRK2 [PhosphoSite, SIGNOR; PMID 22878263]; CHEK2 [PhosphoSite]; HIPK2 [PhosphoSite]
Phosphorylation at Thr279 by CDC42BPB [PhosphoSite, REACH; PMID 33536006]
Binding partners, no direction known: AFF1 [HPRD, Lit-BM-17; PMID 15221006]; ATN1 [HPRD, SPIKE; PMID 16713569]; CACYBP [HPRD, LMPID, SPIKE; PMID 11389839, 12626763, 16713569]; DCC [HINT, HPRD, LMPID, SPIKE; PMID 9334332, 9858595, 12626763, 16713569]; DLST [BioGRID, HINT; PMID 30771432, 15466852]; EGLN3 [HINT, SPIKE; PMID 15210114, 25202994, 16713569]; LATS2 [DIP, IntAct; PMID 25438054]; PEG3 [HPRD, Lit-BM-17, SPIKE; PMID 10681424, 16713569]; PLCE1 [NetPath, SPIKE; PMID 17998205]; POU2AF1 [HPRD, LMPID, SPIKE; PMID 11483518, 11483517, 12626763, 16713569]; SH3RF1 [HINT, IntAct, Lit-BM-17; PMID 21586138, 25438054]; SIAH1 [HINT, InnateDB, Lit-BM-17; PMID 16899216, 33961781, 26186194]; SIAH2 [HINT, InnateDB, NetPath; PMID 16899216, 23695783, 23891150, 26160177, 17998205]; SNCA [HINT, InnateDB; PMID 15064394, 18070888, 19224863, 22065755]; SYP [HPRD, SPIKE; PMID 11786535, 16713569]; TPX2 [InnateDB, Lit-BM-17; PMID 17716627]; TRAF2 [HPRD, SPIKE; PMID 12411493, 16713569]; UBE2I [HINT, Lit-BM-17, SPIKE; PMID 17533377, 9334332, 21988832, 16713569]; UBE2L6 [HPRD, SPIKE; PMID 11786535, 16713569]; USP19 [HINT, Lit-BM-17; PMID 22128162, 23500468]; VAV1 [HPRD, Lit-BM-17, SPIKE; PMID 10207103, 16713569]

Intercellular roles and location: intracellular
NetPath pathways: Epidermal growth factor receptor (EGFR)